EC 1.2.4.4: 3-methyl-2-oxobutanoate dehydrogenase (2-methylpropanoyl-transferring) (BRENDA) (part 3 of 6)
Reaction: 3-methyl-2-oxobutanoate + [dihydrolipoyllysine-residue (2-methylpropanoyl)transferase] lipoyllysine = [dihydrolipoyllysine-residue (2-methylpropanoyl)transferase] S-(2-methylpropanoyl)dihydrolipoyllysine + CO2

Activators (+):
- activated by dephosphorylation; Homo sapiens [Brosnan 2006]
- clofibric acid and thiamine diphosphate have no effect on the protein-protein interaction between branched-chain alpha-keto acid dehydrogenase kinase and BCKD complex; Rattus norvegicus [Murakami 2005]
- endurance exercise activates the BCKDH complex; Homo sapiens, Rattus norvegicus [Shimomura 2006]
- (S)-2-chlorophenylpropionic acid; Mus musculus [Tso 2013]
- 5-fluorouracil (in male rats administered with 4 doses of 5-FU, 150 mg/kg b.wt. each, 5-FU treatment causes an increase in branched-chain alpha-keto acid dehydrogenase complex BCKDH activity that results mainly from increased dephosphorylation of the complex and is associated with an increase of phosphatase PPM1K mRNA level and reduction of BDK and dehydrogenase E1 mRNA levels); Rattus norvegicus [Knapik-Czajka 2021]
- Activator protein (a protein in rat liver and kidney mitochondria that reactivates phosphorylated branched-chain complex without dephosphorylation); Rattus norvegicus [Randle 1987]
- alpha-Chloroisocaproate; Homo sapiens [Mersey 2005]
- alpha-Chloroisocaproate (activates through release of branched-chain alpha-keto acid dehydrogenase kinase from the BCKD complex); Rattus norvegicus [Murakami 2005]
- alpha-Chloroisocaproate (activation of the enzyme complex in intact cell and tissue preparations); Rattus norvegicus [Harris 1988]
- alpha-Ketoisocaproate (activates through release of branched-chain alpha-keto acid dehydrogenase kinase from the BCKD complex); Rattus norvegicus [Murakami 2005]
- alpha-Ketoisocaproate (promotes dissociation of the BCKDH kinase from the BCKDH complex, consistent with activation of BCKDH complex); Rattus norvegicus [Shimomura 2006]
- alpha-ketoisovalerate (activates through release of branched-chain alpha-keto acid dehydrogenase kinase from the BCKD complex); Rattus norvegicus [Murakami 2005]
- bezafibrate (i.e. 2-[4-[2-(4-chlorobenzamido)ethyl]phenoxy]-2-methylpropanoic acid. In rats treated with 5, 10, 20 mg/kg bezafibrate mean enzyme actual activity is 1.9, 2.9, and 4.3fold higher than in the control group, respectively. Enzymatic total activity increases by 1.3 and 1.6fold in rats treated with 10 and 20 mg/kg bezafibrate); Rattus norvegicus [Knapik-Czajka 2013]
- L-Val (activates, when ommited from the assay mixture the rate of NAD+ reduction decreases to 41% of the rate of the complete system); Pseudomonas putida [Sokatch 1981]
- L-Val (no activation); Saccharomyces cerevisiae [Sinclair 1993]
- L-Val (required); Pseudomonas aeruginosa [McCully 1986]
- Lipoamide (the multienzyme complex catalyzes a thiamine diphosphate- and Mg2+-dependent oxidative decarboxylation of branched-chain keto acids with the formation of branched-chain acyl-CoA and reduction of NAD+ to NADH: R1R2CHCOCOOH + NAD+ + CoASH = R1R2CHCO-S-CoA + NADH + CO2, component E1 (EC 1.2.4.4, branched-chain keto acid dehydrogenase), component E2 (no EC number, branched-chain acyltransferase), component E3 (EC 1.8.1.4, dihydrolipoamide dehydrogenase), partial reactions catalyzed by the multienzyme complex: 1. R1R2CHCOCOOH + E1-(thiamine diphosphate) = E1-(thiamine diphosphate)-COHCHR1R2 + CO2, 2. E1-(thiamine diphosphate)-COHCHR1R2 + lipoyl-E2 = R1R2CHCO-SCoA + dihydrolipoyl-E2, 4. dihydrolipoyl-E2 + NAD+ = lipoyl-E2 + NADH); Rattus norvegicus, Bos taurus, Oryctolagus cuniculus [Randle 1987]
- simvastatin; Rattus norvegicus [Knapik-Czajka 2014]
- Skeletal muscle factor (stimulates enzyme from liver); Rattus norvegicus [Paul 1982]
- thiamine (thiamine increases the specific activity of the human liver enzyme complex); Homo sapiens [Danner 1975]
- thiamine diphosphate; Bos taurus, Homo sapiens, Pseudomonas putida, Rattus norvegicus, Pseudomonas aeruginosa, Oryctolagus cuniculus, Ovis aries, Vigna radiata, Saccharomyces cerevisiae, Streptomyces avermitilis, Enterococcus faecalis, Arabidopsis thaliana [Reed 1985, Aevarsson 2000, Sykes 1987, Sykes 1988, Chuang 1990, Nobukuni 1990, Lau 1990, Harris 1988, Argiles 1989, Sokatch 1988, Chuang 1988, Paxton 1988, Pettit 1988, Cook 1988, Danner 1988, Beggs 1988, Pettit 1978, Ono 1987, Shimomura 1987, Goodwin 1987, Paxton 1986, Morrison 1983, Paxton 1982, Paul 1982, Danner 1980]
- thiamine diphosphate; further papers [Gerbling 1988, Parker 1978b, Danner 1975, Sinclair 1993, Dickinson 2000, Hester 2000, Denoya 1995, Ward 1999, Zhao 1994, Hester 1995, Aevarsson 1999, Fujiki 2000, Hawes 1995, Wynn 1998, Odessey 1982]
- thiamine diphosphate (Km: 0.00035 mM in the reaction with 4-methyl-2-oxopentanoate); Bos taurus [Parker 1978a]
- thiamine diphosphate (Km: 0.0012 mM in the reaction with 3-methyl-2-oxobutanoate); Rattus norvegicus [Parker 1978c]
- thiamine diphosphate (required); Bos taurus, Pseudomonas putida, Pseudomonas aeruginosa [Johnson 1972, Danner 1979, Sokatch 1981, McCully 1986]
- thiamine diphosphate (the multienzyme complex catalyzes a thiamine diphosphate- and Mg2+-dependent oxidative decarboxylation of branched-chain keto acids with the formation of branched-chain acyl-CoA and reduction of NAD+ to NADH: R1R2CHCOCOOH + NAD+ + CoASH = R1R2CHCO-S-CoA + NADH + CO2, component E1 (EC 1.2.4.4, branched-chain keto acid dehydrogenase), component E2 (no EC number, branched-chain acyltransferase), component E3 (EC 1.8.1.4, dihydrolipoamide dehydrogenase), partial reactions catalyzed by the multienzyme complex: 1. R1R2CHCOCOOH + E1-(thiamine diphosphate) = E1-(thiamine diphosphate)-COHCHR1R2 + CO2, 2. E1-(thiamine diphosphate)-COHCHR1R2 + lipoyl-E2 = R1R2CHCO-SCoA + dihydrolipoyl-E2, 4. dihydrolipoyl-E2 + NAD+ = lipoyl-E2 + NADH); Rattus norvegicus, Bos taurus, Oryctolagus cuniculus [Randle 1987]
- tumor necrosis factor-alpha (0.025 or 0.5 mg per kg body weight elevate the activity state of BCKDH complex from 22% to 69% and 86%, respectively, decrease in the bound form of BCKDH kinase is involved in the mechanism responsible for tumor necrosis factor-alpha induced activation of the BCKDH complex); Rattus norvegicus [Shiraki 2005]
- tumor necrosis factor-alpha (activates the multienzyme complex about 4fold at 0.05 mg/kg body weight 4 h prior to slaughtering, reduces the amount of phosphorylated E1b component); Rattus norvegicus [Shiraki 2005]
- tumor necrosis factor-alpha (promotes dissociation of the BCKDH kinase from the BCKDH complex in rat liver, resulting in activation of the BCKDH complex); Rattus norvegicus [Shimomura 2006]

Inhibitors (-):
- amount of E2 subunit protein decreases in E2-siRNA transfected cells; Mus musculus [Nakai 2006]
- branched-chain alpha-keto acid dehydrogenase overall activity is nullified at 50% phosphorylation of E1b; Homo sapiens [Li 2007]
- inhibited by phosphorylation, allosteric inhibition by CoA esters that arise during branched-chain amino acid catabolism; Homo sapiens [Brosnan 2006]
- (S)-2-chloro-phenylpropionic acid; Mus musculus [Tso 2013]
- 2-chloro-4-methylpentanoate (inhibits component E1, modifies a histidine side chain); Thermus thermophilus [Nakai 2004]
- 2-chloroisocaproate; Rattus norvegicus [Ono 1987]
- 2-oxobutanoate; Pseudomonas aeruginosa [McCully 1986]
- 2-oxoglutarate; Pseudomonas aeruginosa [McCully 1986]
- 2-oxopentanoate; Pseudomonas aeruginosa [McCully 1986]
- 3-methyl-2-oxobutanoate (substrate inhibition); Bos taurus [Parker 1978a]
- 3-methyl-2-oxopentanoate; Pseudomonas aeruginosa [McCully 1986]
- 3-methylbutanoyl-CoA; Bos taurus [Randle 1987]
- 3-methylbutanoyl-CoA (competitive with CoA); Bos taurus [Parker 1978a]
- 4-(2-Thienyl)-2-oxo-3-butenoate; Bos taurus [Lau 1990]
- 4-(3-Thienyl)-2-oxo-3-butenoate; Bos taurus [Chuang 1988]
- 4-(3-Thienyl)-2-oxo-3-butenoate (non-competitive); Bos taurus [Lau 1990]
- 4-methyl-2-oxopentanoate; Pseudomonas aeruginosa [McCully 1986]
- 4-methyl-2-oxopentanoate (substrate inhibition); Bos taurus [Parker 1978a]
- alpha-Ketoisocaproate (allosteric inhibition, also by other branched-chain keto acids, although they are less effective as compared to alpha-ketoisocaproate); Homo sapiens [Brosnan 2006]
- ATP; Bos taurus, Rattus norvegicus [Johnson 1972, Parker 1978b, Odessey 1982]
- ATP (no inhibition); Saccharomyces cerevisiae [Sinclair 1993]
- ATP (time-dependent inactivation of wild-type enzyme and mutant proteins S303A, S303E, with mutation in the alpha-subunit); Rattus norvegicus [Zhao 1994]
- cinnamylpyruvate; Bos taurus [Chuang 1988]
- cinnamylpyruvate (non-competitive); Bos taurus [Lau 1990]
- Clofibrate; Bos taurus [Chuang 1988]
- D-3-methyl-2-oxopentanoate (substrate inhibition); Bos taurus [Parker 1978a]
- Furfurylidenepyruvate; Bos taurus [Chuang 1988]
- Furfurylidenepyruvate (competitive); Bos taurus [Lau 1990]
- isobutanoyl-CoA (0.2 mM, 48% inhibition); Bos taurus [Pettit 1988, Pettit 1978]
- isopentanoyl-CoA; Rattus norvegicus [Parker 1978c]
- isopentanoyl-CoA (0.2 mM. 56% inhibition); Bos taurus [Pettit 1988, Pettit 1978]
- L-3-Methyl-2-oxopentanoate (substrate inhibition); Bos taurus [Parker 1978a]
- microRNA 29a (total BCKD activity decreases over a 6-day period following a single transfection); Homo sapiens [Mersey 2005]
- microRNA 29b (total BCKD activity decreases over a 6-day period following a single transfection, is targeted to the mRNA for the dihydrolipoamide branched chain acyltransferase component of BCKD and prevents translation when bound); Homo sapiens [Mersey 2005]
- NADH; Rattus norvegicus, Bos taurus [Randle 1987, Pettit 1988, Pettit 1978, Parker 1978c]
- NADH (0.1 mM, 44% inhibition); Bos taurus [Randle 1987]
- NADH (active dephosphorylated BCKD, allosteric inhibition); Homo sapiens [Brosnan 2006]
- NADH (competitive with NAD+); Bos taurus [Parker 1978a]
- pyruvate; Pseudomonas aeruginosa [McCully 1986]
- Skeletal muscle factor (activity from liver, kidney and brains); Rattus norvegicus [Paul 1982]
- Tris; Saccharomyces cerevisiae [Dickinson 2000]

Ki:
- 0.0005 mM for Furfurylidenepyruvate; Bos taurus [Lau 1990, Chuang 1988]
- 0.0082 mM for isovaleryl-CoA (reaction with 3-methyl-2-oxobutanoate); Rattus norvegicus [Parker 1978c]
- 0.0101 mM for isovaleryl-CoA (reaction with DL-3-methyl-2-oxopentanoate); Rattus norvegicus [Parker 1978c]
- 0.0136 mM for isovaleryl-CoA (reaction with 4-methyl-2-oxopentanoate); Rattus norvegicus [Parker 1978c]
- 0.0177 mM for NADH (reaction with 3-methyl-2-oxobutanoate); Rattus norvegicus [Parker 1978c]
- 0.018 mM for NADH (reaction with 4-methyl-2-oxopentanoate); Rattus norvegicus [Parker 1978c]
- 0.023 mM for NADH (reaction with DL-3-methyl-2-oxopentanoate); Rattus norvegicus [Parker 1978c]
- 0.15 mM for 4-(3-Thienyl)-2-oxo-3-butenoate; Bos taurus [Lau 1990, Chuang 1988]
- 0.5 mM for cinnamylpyruvate; Bos taurus [Lau 1990, Chuang 1988]

KM:
- binding between E1b, wild-type and mutant, and E2b/lipoic acid-bearing domain components and thermodynamics, overall reaction kinetics, overview; Homo sapiens [Wynn 2003]
- kinetics of the overall reaction, thermodynamics and dissociation constants of interaction between component E1b and the lipoic acid-bearing domain of component E2b; Homo sapiens [Li 2004]
- kinetics, wild-type and mutant E1b components; Homo sapiens [Wynn 2004]
- thermodynamics; Thermus thermophilus [Song 2015]
- 0.00055 mM for thiamine diphosphate (recombinant wild-type E1b component, pH 7.5, 22°C); Homo sapiens [Wynn 2003]
- 0.00067 mM for 3-methyl-2-oxobutanoate; Bos taurus [Lau 1990]
- 0.0014 mM for thiamine diphosphate (recombinant E1b component mutant H291Nalpha, pH 7.5, 22°C); Homo sapiens [Wynn 2003]
- 0.0062 mM for 4-methyl-2-oxopentanoate; Bos taurus [Chuang 1988]
- 0.007 mM for thiamine diphosphate (recombinant wild-type component E1b, pH 7.5, 22°C); Homo sapiens [Li 2004]
- 0.0075 mM for 2-oxobutanoate; Saccharomyces cerevisiae [Sinclair 1993, Dickinson 2000]
- 0.0087 mM for 4-methyl-2-oxopentanoate; Bos taurus [Parker 1978a]
- 0.009 mM for thiamine diphosphate (recombinant E1b component mutant H291Qalpha, pH 7.5, 22°C); Homo sapiens [Wynn 2003]
- 0.01 mM for 3-methyl-2-oxopentanoate; Rattus norvegicus [Ono 1987]
- 0.0105 mM for DL-3-methyl-2-oxopentanoate; Rattus norvegicus [Parker 1978c]
- 0.0106 mM for 3-methyl-2-oxobutanoate; Bos taurus [Chuang 1988]
- 0.011 mM for 3-methyl-2-oxobutanoate; Rattus norvegicus [Ono 1987]
- 0.011 mM for 4-methyl-2-oxopentanoate; Rattus norvegicus [Ono 1987]
- 0.013 mM for 3-methyl-2-oxobutanoate; Rattus norvegicus [Parker 1978c]
- 0.0133 mM for 2-oxo-4-methylthiobutanoate; Saccharomyces cerevisiae [Sinclair 1993, Dickinson 2000]
- 0.014 mM for 3-methyl-2-oxopentanoate; Oryctolagus cuniculus [Paxton 1982]
- 0.0146 mM for 4-methyl-2-oxopentanoate; Rattus norvegicus [Parker 1978c]
- 0.015 mM for 4-methyl-2-oxopentanoate; Oryctolagus cuniculus [Paxton 1982]
- 0.0156 mM for 3-methyl-2-oxobutanoate; Bos taurus [Parker 1978a]
- 0.017 mM for thiamine diphosphate (recombinant component E1b mutant D295Aalpha, pH 7.5, 22°C); Homo sapiens [Li 2004]
- 0.0172 mM for DL-3-methyl-2-oxopentanoate; Bos taurus [Parker 1978a]
- 0.0199 mM for 3-methyl-2-oxopentanoate; Saccharomyces cerevisiae [Sinclair 1993, Dickinson 2000]
- 0.0215 mM for 4-methyl-2-oxopentanoate; Rattus norvegicus [Shimomura 1987]
- 0.0218 mM for 4-methyl-2-oxopentanoate; Saccharomyces cerevisiae [Sinclair 1993, Dickinson 2000]
- 0.0219 mM for 3-methyl-2-oxopentanoate; Rattus norvegicus [Shimomura 1987]
- 0.024 mM for thiamine diphosphate (recombinant E1b component mutant H291Aalpha, pH 7.5, 22°C); Homo sapiens [Wynn 2003]
- 0.024 mM for thiamine diphosphate (recombinant component E1b mutant R287Aalpha, pH 7.5, 22°C); Homo sapiens [Li 2004]
- 0.0258 mM for 2-oxobutanoate; Rattus norvegicus [Paxton 1986]
- 0.028 mM for 2-oxo-isovalerate (E1b component mutant S302Aalpha); Homo sapiens [Wynn 2004]
- 0.028 mM for 3-methyl-2-oxobutanoate; Oryctolagus cuniculus [Paxton 1982]
- 0.029 mM for thiamine diphosphate (recombinant component E1b mutants R301Aalpha and Y300Falpha, pH 7.5, 22°C); Homo sapiens [Li 2004]
- 0.03 mM for NAD+; Bos taurus [Johnson 1972]
- 0.033 mM for coenzyme A; Pseudomonas putida [Sokatch 1981]
- 0.0353 mM for NAD+; Saccharomyces cerevisiae [Sinclair 1993]
- 0.037 mM for 3-methyl-2-oxopentanoate; Bos taurus [Pettit 1978]
- 0.0372 mM for 3-methyl-2-oxobutanoate; Rattus norvegicus [Shimomura 1987]
- 0.0387 mM for NAD+ (reaction with DL-3-methyl-2-oxopentanoate); Rattus norvegicus [Parker 1978c]
- 0.0395 mM for NAD+ (reaction with 3-methyl-2-oxobutanoate); Rattus norvegicus [Parker 1978c]
- 0.04 mM for 3-methyl-2-oxobutanoate; Bos taurus [Pettit 1978]
- 0.04 mM for thiamine diphosphate (recombinant component E1b mutant Y300Aalpha, pH 7.5, 22°C); Homo sapiens [Li 2004]
- 0.0423 mM for NAD+ (reaction with 4-methyl-2-oxopentanoate); Rattus norvegicus [Parker 1978c]
- 0.048 mM for 2-oxo-isovalerate (wild-type E1b component); Homo sapiens [Wynn 2004]
- 0.05 mM for 2-oxo-isovalerate (recombinant wild-type component E1b, and mutant D295Aalpha, pH 7.5, 22°C); Homo sapiens [Li 2004]
- 0.05 mM for 4-methyl-2-oxopentanoate; Bos taurus [Pettit 1978]
- 0.056 mM for 2-oxobutanoate; Bos taurus [Pettit 1988, Pettit 1978]
- 0.056 mM for 3-methyl-2-oxobutanoate (wild-type enzyme and mutant enzyme D297A); Rattus norvegicus [Hawes 1995]
- 0.058 mM for 3-methyl-2-oxobutanoate (mutant enzyme T294A); Rattus norvegicus [Hawes 1995]
- 0.059 mM for 2-oxo-isovalerate (recombinant wild-type E1b component, pH 7.5, 22°C); Homo sapiens [Wynn 2003]
- 0.059 mM for 3-methyl-2-oxobutanoate (mutant enzyme G290A and S298A); Rattus norvegicus [Hawes 1995]
- 0.06 mM for coenzyme A; Bos taurus [Johnson 1972]
- 0.062 mM for 3-methyl-2-oxobutanoate (mutant enzyme I289A and H291A); Rattus norvegicus [Hawes 1995]
- 0.064 mM for 3-methyl-2-oxobutanoate (mutant enzyme S295A); Rattus norvegicus [Hawes 1995]
- 0.091 mM for 3-methyl-2-oxobutanoate; Oryctolagus cuniculus [Morrison 1983]
- 0.118 mM for 2-oxo-isovalerate (recombinant E1b component mutant H291Nalpha, pH 7.5, 22°C); Homo sapiens [Wynn 2003]
- 0.119 mM for 2-oxo-isovalerate (wild type enzyme); Homo sapiens [Li 2007]
- 0.12 mM for NAD+ (reaction with 3-methyl-2-oxobutanoate); Pseudomonas putida [Sokatch 1981]
- 0.173 mM for pyruvate; Bos taurus [Chuang 1988]
- 0.193 mM for 2-oxo-isovalerate (E1b component mutant S292Nalpha); Homo sapiens [Wynn 2004]
- 0.2 mM for 4-methyl-2-oxopentanoate; Oryctolagus cuniculus [Morrison 1983]
- 0.203 mM for 2-oxo-isovalerate (recombinant E1b component mutant H291Qalpha, pH 7.5, 22°C); Homo sapiens [Wynn 2003]
- 0.206 mM for 2-oxo-isovalerate (recombinant E1b component mutant H291Aalpha, pH 7.5, 22°C); Homo sapiens [Wynn 2003]
- 0.213 mM for 3-methyl-2-oxobutanoate; Saccharomyces cerevisiae [Sinclair 1993, Dickinson 2000]
- 0.23 mM for 2-oxo-isovalerate (recombinant component E1b mutant R301Aalpha, pH 7.5, 22°C); Homo sapiens [Li 2004]
- 0.25 mM for 2-oxo-isovalerate (recombinant component E1b mutant Y300Falpha, pH 7.5, 22°C); Homo sapiens [Li 2004]
- 0.25 mM for 3-methyl-2-oxopentanoate; Oryctolagus cuniculus [Morrison 1983]
- 0.29 mM for 2-oxoglutarate; Oryctolagus cuniculus [Morrison 1983]
- 0.34 mM for 2-oxo-isovalerate (recombinant component E1b mutant Y300Aalpha, pH 7.5, 22°C); Homo sapiens [Li 2004]
- 0.46 mM for 3-methyl-2-oxobutanoate; Pseudomonas putida [Sokatch 1981]
- 0.568 mM for 3-methyl-2-oxobutanoate (mutant enzyme S293A); Rattus norvegicus [Hawes 1995]
- 0.715 mM for pyruvate; Oryctolagus cuniculus [Paxton 1982]
- 0.82 mM for pyruvate; Rattus norvegicus [Paxton 1986]
- 0.97 mM for pyruvate; Rattus norvegicus [Shimomura 1987]
- 1 mM for pyruvate; Bos taurus [Pettit 1988, Pettit 1978]
- 2.2 mM for pyruvate; Rattus norvegicus [Ono 1987]
- 2.33 mM for 2-oxo-isovalerate (recombinant component E1b mutant R287Aalpha, pH 7.5, 22°C); Homo sapiens [Li 2004]
- 2.5 mM for 2-oxoglutarate; Rattus norvegicus [Ono 1987]
- 4.38 mM for 2-oxo-isovalerate (E1b component mutant S292Dalpha); Homo sapiens [Wynn 2004]

kcat:
- 0.195 s-1 for 2-oxo-isovalerate (recombinant wild-type component E1b, pH 7.5, 22°C); Homo sapiens [Li 2004]
- 0.197 s-1 for thiamine diphosphate (recombinant wild-type component E1b, pH 7.5, 22°C); Homo sapiens [Li 2004]
- 0.1983 s-1 for alpha-ketoisovaleric acid (wild-type); Homo sapiens [Machius 2006]
- 0.31 s-1 for thiamine diphosphate (recombinant component E1b mutant Y300Aalpha, pH 7.5, 22°C); Homo sapiens [Li 2004]
- 0.36 s-1 for 2-oxo-isovalerate (recombinant component E1b mutant Y300Aalpha, pH 7.5, 22°C); Homo sapiens [Li 2004]
- 0.38 s-1 for 2-oxo-isovalerate (recombinant component E1b mutant R287Aalpha, pH 7.5, 22°C); Homo sapiens [Li 2004]
- 0.39 s-1 for thiamine diphosphate (recombinant component E1b mutant R287Aalpha, pH 7.5, 22°C); Homo sapiens [Li 2004]
- 0.41 s-1 for 2-oxo-isovalerate (recombinant component E1b mutant R301Aalpha, pH 7.5, 22°C); Homo sapiens [Li 2004]
- 0.41 s-1 for thiamine diphosphate (recombinant E1b component mutant H291Qalpha, pH 7.5, 22°C); Homo sapiens [Wynn 2003]
- 0.42 s-1 for thiamine diphosphate (recombinant component E1b mutants R301Aalpha and D295Aalpha, pH 7.5, 22°C); Homo sapiens [Li 2004]
- 0.485 s-1 for 2-oxo-isovalerate (recombinant component E1b mutant D295Aalpha, pH 7.5, 22°C); Homo sapiens [Li 2004]
- 0.49 s-1 for 2-oxo-isovalerate (recombinant E1b component mutant H291Qalpha, pH 7.5, 22°C); Homo sapiens [Wynn 2003]
- 0.53 s-1 for thiamine diphosphate (recombinant component E1b mutant Y300Falpha, pH 7.5, 22°C); Homo sapiens [Li 2004]
- 0.57 s-1 for 2-oxo-isovalerate (recombinant component E1b mutant Y300Falpha, pH 7.5, 22°C); Homo sapiens [Li 2004]
- 0.58 s-1 for 2-oxo-isovalerate (E1b component mutant S292Dalpha); Homo sapiens [Wynn 2004]
- 0.58 s-1 for 2-oxo-isovalerate (recombinant E1b component mutant H291Aalpha, pH 7.5, 22°C); Homo sapiens [Wynn 2003]
- 0.6 s-1 for thiamine diphosphate (recombinant E1b component mutant H291Nalpha, pH 7.5, 22°C); Homo sapiens [Wynn 2003]
- 0.67 s-1 for 2-oxo-isovalerate (recombinant E1b component mutant H291Nalpha, pH 7.5, 22°C); Homo sapiens [Wynn 2003]
- 0.73 s-1 for thiamine diphosphate (recombinant E1b component mutant H291Aalpha, pH 7.5, 22°C); Homo sapiens [Wynn 2003]
- 2.18 s-1 for 2-oxo-isovalerate (E1b component mutant S302Aalpha); Homo sapiens [Wynn 2004]
- 2.85 s-1 for alpha-ketoisovaleric acid (hE1b-Tyr113Phe mutant); Homo sapiens [Machius 2006]
- 3.3 s-1 for 2-oxo-isovalerate (wild-type E1b component); Homo sapiens [Wynn 2004]
- 3.92 s-1 for 2-oxo-isovalerate (E1b component mutant S292Nalpha); Homo sapiens [Wynn 2004]
- 6.38 s-1 for thiamine diphosphate (recombinant wild-type E1b component, pH 7.5, 22°C); Homo sapiens [Wynn 2003]
- 8.65 s-1 for 2-oxo-isovalerate (recombinant wild-type E1b component, pH 7.5, 22°C); Homo sapiens [Wynn 2003]
- 9.4 s-1 for 2-oxo-isovalerate (wild type enzyme); Homo sapiens [Li 2007]

References:
[Reed 1985] Reed, L.J.; Damuni, Z.; Merryfield, M.L. Regulation of mammalian pyruvate and branched-chain alpha-keto acid dehydrogenase complexes by phosphorylation-dephosphorylation (1985), Curr. Top. Cell. Regul., 27, 41-49.
[Aevarsson 2000] Aevarsson, A.; Chuang, J.L.; Wynn, R.M.; Turley, S.; Chuang, D.T.; Hol, W.G.J. Crystal structure of human branched-chain alpha-ketoacid dehydrogenase and the molecular basis of multienzyme complex deficiency in maple syrup urine disease (2000), Structure, 8, 277-291.
[Randle 1987] Randle, P.J.; Patston, P.A.; Espinal, J. Branched-chain ketoacid dehydrogenase (1987), The Enzymes, 3rd Ed. (Boyer, P. D. , ed. ), 18, 97-121.
[Sykes 1987] Sykes, P.J.; Burns, G.; Menard, J.; Hatter, K.; Sokatch, J.R. Molecular cloning of genes encoding branched-chain keto acid dehydrogenase of Pseudomonas putida (1987), J. Bacteriol., 169, 1619-1625.
[Sykes 1988] Sykes, P.J.; Sokatch, J.R. Cloning of genes for branched-chain keto acid dehydrogenase in Pseudomonas putida (1988), Methods Enzymol., 166, 350-359.
[Chuang 1990] Chuang, J.L.; Cox, R.P.; Chuang, D.T. Molecular cloning of the mature E1b-beta subunit of human branched-chain alpha-keto acid dehydrogenase complex (1990), FEBS Lett., 262, 305-309.
[Nobukuni 1990] Nobukuni, Y.; Mitsubuchi, H.; Endo, F.; Asaka, J.; Oyama, R.; Titani, K.; Matsuda, I. Isolation and characterization of a complementary DNA clone coding for the E1 beta subunit of the bovine branched-chain alpha-ketoacid dehydrogenase complex: complete amino acid sequence of the precursor protein and its proteolytic processing (1990), Biochemistry, 29, 1154-1160.
[Lau 1990] Lau, K.S.; Cooper, A.J.L.; Chuang, D.T. Inhibition of the bovine branched-chain 2-oxo acid dehydrogenase complex and its kinase by arylidenepyruvates (1990), Biochim. Biophys. Acta, 1038, 360-366.
[Harris 1988] Harris, R.A.; Kuntz, M.J.; Simpson, R. Inhibition of branched-chain alpha-keto acid dehydrogenase kinase by alpha-chloroisocaproate (1988), Methods Enzymol., 166, 114-123.
[Argiles 1989] Argiles, J.M.; Lopez-Soriano, F.J. Oxidation of branched-chain amino acids in tumor-bearing rats (1989), Biochem. Soc. Trans., 17, 1044-1045.
[Sokatch 1988] Sokatch, J.R. Purification of branched-chain keto acid dehydrogenase and lipoamide dehydrogenase-valine from Pseudomonas (1988), Methods Enzymol., 166, 342-350.
[Chuang 1988] Chuang, D.T. Assays for E1 and E2 components of the branched-chain keto acid dehydrogenase complex (1988), Methods Enzymol., 166, 146-154.
[Paxton 1988] Paxton, R. Branched-chain alpha-keto acid dehydrogenase and its kinase from rabbit liver and heart (1988), Methods Enzymol., 166, 313-320.
[Pettit 1988] Pettit, F.H.; Reed, L.J. Branched-chain alpha-keto acid dehydrogenase complex from bovine kidney (1988), Methods Enzymol., 166, 309-312.
[Cook 1988] Cook, K.G.; Yeaman, S.J. Purification, resolution, and reconstitution of branched-chain 2-keto acid dehydrogenase complex from bovine kidney (1988), Methods Enzymol., 166, 303-308.
[Danner 1988] Danner, D.J.; Heffelfinger, S.C. Isolation of branched-chain alpha-keto acid dehydrogenase as active complex from bovine liver (1988), Methods Enzymol., 166, 298-302.
[Beggs 1988] Beggs, M.; Randle, P.J. Activity of branched-chain 2-oxo acid dehydrogenase complex in rat liver mitochondria and in rat liver (1988), Biochem. J., 256, 929-934.
[Johnson 1972] Johnson, W.A.; Connelly, J.L. Cellular localization and characterization of bovine liver branched-chain -keto acid dehydrogenases (1972), Biochemistry, 11, 1967-1973.
[Parker 1978a] Parker, P.J.; Randle, P.J. Partial purification and properties of branched-chain 2-oxo acid dehydrogenase of ox liver (1978), Biochem. J., 171, 751-757.
[Pettit 1978] Pettit, F.H.; Yeaman, S.J.; Reed, L.J. Purification and characterization of branched chain alpha-keto acid dehydrogenase complex of bovine kidney (1978), Proc. Natl. Acad. Sci. USA, 75, 4881-4885.
[Danner 1979] Danner, D.J.; Katz Lemmon, S.; Besharse, J.C.; Elsas, L.J. Purification and characterization of branched chain alpha-ketoacid dehydrogenase from bovine liver mitochondria (1979), J. Biol. Chem., 254, 5522-5526.
[Sokatch 1981] Sokatch, J.R.; McCully, V.; Roberts, C.M. Purification of a branched-chain keto acid dehydrogenase from Pseudomonas putida (1981), J. Bacteriol., 148, 647-652.
[Ono 1987] Ono, K.; Hakozaki, M.; Kimura, A.; Kochi, H. Purification, resolution, and reconstitution of rat liver branched-chain alpha-keto acid dehydrogenase complex (1987), J. Biochem., 101, 19-27.
[Shimomura 1987] Shimomura, Y.; Paxton, R.; Ozawa, T.; Harris, R.A. Purification of branched chain alpha-ketoacid dehydrogenase complex from rat liver (1987), Anal. Biochem., 163, 74-78.
[Goodwin 1987] Goodwin, G.W.; Gibboney, W.; Paxton, R.; Harris, R.A.; Lemons, J.A. Activities of branched-chain amino acid aminotransferase and branched-chain 2-oxo acid dehydrogenase complex in tissues of maternal and fetal sheep (1987), Biochem. J., 242, 305-308.
[Paxton 1986] Paxton, R.; Scislowski, P.W.D.; Davis, E.J.; Harris, R.A. Role of branched-chain 2-oxo acid dehydrogenase and pyruvate dehydrogenase in 2-oxobutyrate metabolism (1986), Biochem. J., 234, 295-303.
[McCully 1986] McCully, V.; Burns, G.; Sokatch, J.R. Resolution of branched-chain oxo acid dehydrogenase complex of Pseudomonas aeruginosa PAO (1986), Biochem. J., 233, 737-742.
[Morrison 1983] Morrison, E.Y.S.A.; Mullings, K. Isolation of a branched chain alpha-keto acid dehydrogenase from rabbit liver (1983), Biochim. Biophys. Acta, 755, 225-228.
[Paxton 1982] Paxton, R.; Harris, R.A. Isolation of rabbit liver branched chain alpha-ketoacid dehydrogenase and regulation by phosphorylation (1982), J. Biol. Chem., 257, 14433-14439.
[Paul 1982] Paul, H.S.; Adibi, S.A. Activation of hepatic branched chain alpha-keto acid dehydrogenase by a skeletal muscle factor (1982), J. Biol. Chem., 257, 12581-12588.
[Danner 1980] Danner, D.J.; Lemmon, S.K.; Elsas, L.J. Stabilization of mammalian liver branched-chain alpha-ketoacid dehydrogenase by thiamin pyrophosphate (1980), Arch. Biochem. Biophys., 202, 23-28.
[Gerbling 1988] Gerbling, H.; Gerhardt, B. Oxidative decarboxylation of branched-chain 2-oxo fatty acids by higher plant peroxisomes (1988), Plant Physiol., 88, 13-15.
[Parker 1978b] Parker, P.J.; Randle, P.J. Inactivation of rat heart branched-chain 2-oxoacid dehydrogenase complex by adenosine triphosphate (1978), FEBS Lett., 95, 153-156.
[Danner 1975] Danner, D.J.; Davidson, E.D.; Elsas, L.J. Thiamine increases the specific activity of human liver branched chain alpha-ketoacid dehydrogenase (1975), Nature, 254, 529-530.
[Parker 1978c] Parker, P.J.; Randle, P.J. Branched chain 2-oxo-acid dehydrogenase complex of rat liver (1978), FEBS Lett., 90, 183-186.
[Sinclair 1993] Sinclair, D.A.; Dawes, I.W.; Dickinson, J.R. Purification and characterization of the branched chain alpha-ketoacid dehydrogenase complex from Saccharomyces cerevisiae (1993), Biochem. Mol. Biol. Int., 31, 911-922.
[Dickinson 2000] Dickinson, J.R. Branched-chain keto acid dehydrogenase of yeast (2000), Methods Enzymol., 324, 389-398.
[Hester 2000] Hester, K.L.; Luo, J.; Sokatch, J.R. Purification of Pseudomonas putida branched-chain keto acid dehydrogenase E1 component (2000), Methods Enzymol., 324, 129-138.
[Denoya 1995] Denoya, C.D.; Fedechko, R.W.; Hafner, E.W.; McArthur, H.A.; Morgenstern, M.R.; Skinner, D.D.; Stutzman-Engwall, K.; Wax, R.G.; Wernau, W.C. A second branched-chain alpha-keto acid dehydrogenase gene cluster (bkdFGH) from Streptomyces avermitilis: its relationship to avermectin biosynthesis and the construction of a bkdF mutant suitable for the production of novel antiparasitic avermectins (1995), J. Bacteriol., 177, 3504-3511.
[Ward 1999] Ward, D.E.; Ross, R.P.; Van der Weijden, C.C.; Snoep, J.L.; Claiborne, A.L. Catabolism of branched-chain alpha-keto acids in Enterococcus faecalis: the bkd gene cluster, enzymes, and metabolic route (1999), J. Bacteriol., 181, 5433-5442.
[Zhao 1994] Zhao, Y.; Hawes, J.; Popov, K.M.; Jaskiewicz, J.; Shimomura, Y.; Crabb, D.W.; Harris, R.A. Site-directed mutagenesis of phosphorylation sites of the branched chain alpha-ketoacid dehydrogenase complex (1994), J. Biol. Chem., 269, 18583-18587.
[Hester 1995] Hester, K.; Luo, J.; Burns, B.; Braswell, E.H.; Sokatch, J.R. Purification of active E1alpha2beta2 of Pseudomonas putida branched-chain-oxoacid dehydrogenase (1995), Eur. J. Biochem., 233, 828-836.
[Aevarsson 1999] Aevarsson, A.; Seger, K.; Turley, S.; Sokatch, J.R.; Hol, W.G.J. Crystal structure of 2-oxoisovalerate dehydrogenase and the architecture of 2-oxo acid dehydrogenase multienzyme complexes (1999), Nat. Struct. Biol., 6, 785-792.
[Fujiki 2000] Fujiki, Y.; Sato, T.; Ito, M.; Watanabe, A. Isolation and characterization of cDNA clones for the E1beta and E2 subunits of the branched-chain alpha-ketoacid dehydrogenase complex in Arabidopsis (2000), J. Biol. Chem., 275, 6007-6013.
[Hawes 1995] Hawes, J.W.; Schnepf, R.J.; Jenkins, A.E.; Shimomura, Y.; Popov, K.M.; Harris, R.A. Roles of amino acid residues surrounding phosphorylation site 1 and branched-chain alpha-ketoacid dehydrogenase (BCKDH) in catalysis and phosphorylation site recognition by BCKDH kinase (1995), J. Biol. Chem., 270, 31071-31076.
[Wynn 1998] Wynn, R.M.; Davie, J.R.; Chuang, J.L.; Cote, C.D.; Chuang, D.T. Impaired assembly of E1 decarboxylase of the branched-chain alpha-ketoacid dehydrogenase complex in type IA maple syrup urine disease (1998), J. Biol. Chem., 273, 13110-13118.
[Odessey 1982] Odessey, R. Purification of rat kidney branched-chain oxo acid dehydrogenase complex with endogenous kinase activity (1982), Biochem. J., 204, 353-356.
[Shiraki 2005] Shiraki, M.; Shimomura, Y.; Miwa, Y.; Fukushima, H.; Murakami, T.; Tamura, T.; Tamura, N.; Moriwaki, H. Activation of hepatic branched-chain alpha-keto acid dehydrogenase complex by tumor necrosis factor-alpha in rats (2005), Biochem. Biophys. Res. Commun., 328, 973-978.
[Wynn 2003] Wynn, R.M.; Machius, M.; Chuang, J.L.; Li, J.; Tomchick, D.R.; Chuang, D.T. Roles of His291-alpha and His146-beta' in the reductive acylation reaction catalyzed by human branched-chain alpha-ketoacid dehydrogenase: refined phosphorylation loop structure in the active site (2003), J. Biol. Chem., 278, 43402-43410.
[Li 2004] Li, J.; Wynn, R.M.; Machius, M.; Chuang, J.L.; Karthikeyan, S.; Tomchick, D.R.; Chuang, D.T. Cross-talk between thiamin diphosphate binding and phosphorylation loop conformation in human branched-chain alpha-keto acid decarboxylase/dehydrogenase (2004), J. Biol. Chem., 279, 32968-32978.
[Nakai 2004] Nakai, T.; Nakagawa, N.; Maoka, N.; Masui, R.; Kuramitsu, S.; Kamiya, N. Ligand-induced conformational changes and a reaction intermediate in branched-chain 2-oxo acid dehydrogenase (E1) from Thermus thermophilus HB8, as revealed by X-ray crystallography (2004), J. Mol. Biol., 337, 1011-1033.
[Wynn 2004] Wynn, R.M.; Kato, M.; Machius, M.; Chuang, J.L.; Li, J.; Tomchick, D.R.; Chuang, D.T. Molecular mechanism for regulation of the human mitochondrial branched-chain alpha-ketoacid dehydrogenase complex by phosphorylation (2004), Structure, 12, 2185-2196.
[Murakami 2005] Murakami, T.; Matsuo, M.; Shimizu, A.; Shimomura, Y. Dissociation of branched-chain alpha-keto acid dehydrogenase kinase (BDK) from branched-chain alpha-keto acid dehydrogenase complex (BCKDC) by BDK inhibitors (2005), J. Nutr. Sci. Vitaminol., 51, 48-50.
[Nakai 2006] Nakai, N.; Shimomura, Y.; Tamura, T.; Tamura, N.; Hamada, K.; Kawano, F.; Ohira, Y. Leucine-induced activation of translational initiation is partly regulated by the branched-chain alpha-keto acid dehydrogenase complex in C2C12 cells (2006), Biochem. Biophys. Res. Commun., 343, 1244-1250.
[Mersey 2005] Mersey, B.D.; Jin, P.; Danner, D.J. Human microRNA (miR29b) expression controls the amount of branched chain alpha-ketoacid dehydrogenase complex in a cell (2005), Hum. Mol. Genet., 14, 3371-3377.
[Brosnan 2006] Brosnan, J.T.; Brosnan, M.E. Branched-chain amino acids: enzyme and substrate regulation (2006), J. Nutr., 136, 207S-211S.
[Shimomura 2006] Shimomura, Y.; Honda, T.; Shiraki, M.; Murakami, T.; Sato, J.; Kobayashi, H.; Mawatari, K.; Obayashi, M.; Harris, R.A. Branched-chain amino acid catabolism in exercise and liver disease (2006), J. Nutr., 136, 250S-253S.
[Machius 2006] Machius, M.; Wynn, R.M.; Chuang, J.L.; Li, J.; Kluger, R.; Yu, D.; Tomchick, D.R.; Brautigam, C.A.; Chuang, D.T. A versatile conformational switch regulates reactivity in human branched-chain alpha-ketoacid dehydrogenase (2006), Structure, 14, 287-298.
[Li 2007] Li, J.; Machius, M.; Chuang, J.L.; Wynn, R.M.; Chuang, D.T. The two active sites in human branched-chain alpha-keto acid dehydrogenase operate independently without an obligatory alternating-site mechanism (2007), J. Biol. Chem., 282, 11904-11913.
[Knapik-Czajka 2013] Knapik-Czajka, M. Stimulation of rat liver branched-chain alpha-keto acid dehydrogenase activity by low doses of bezafibrate (2013), Toxicology, 306, 101-107.
[Knapik-Czajka 2014] Knapik-Czajka, M. Simvastatin increases liver branched-chain alpha-ketoacid dehydrogenase activity in rats fed with low protein diet (2014), Toxicology, 325, 107-114.
[Tso 2013] Tso, S.C.; Qi, X.; Gui, W.J.; Chuang, J.L.; Morlock, L.K.; Wallace, A.L.; Ahmed, K.; Laxman, S.; Campeau, P.M.; Lee, B.H.; Hutson, S.M.; Tu, B.P.; Williams, N.S.; Tambar, U.K.; Wynn, R.M.; Chuang, D.T. Structure-based design and mechanisms of allosteric inhibitors for mitochondrial branched-chain alpha-ketoacid dehydrogenase kinase (2013), Proc. Natl. Acad. Sci. USA, 110, 9728-9733.
[Song 2015] Song, C.; Li, H.; Sheng, L.; Zhang, X. Characterization of the interaction between superoxide dismutase and 2-oxoisovalerate dehydrogenase (2015), Gene, 568, 1-7 .
[Knapik-Czajka 2021] Knapik-Czajka, M.; Jurczyk, M.; Bielen, J.; Aleksandrovych, V.; Gawedzka, A.; Stach, P.; Drag, J.; Gil, K. Effect of 5-fluorouracil on branched-chain alpha-keto acid dehydrogenase (BCKDH) complex in rats heart (2021), Folia Med. Crac., 61, 121-129 .